Organism: Homo sapiens
Assembly: Heterononamer

Components:
- GP1BA (Platelet glycoprotein Ib alpha chain, UniProt P07359), 2 copies
- GP1BB (Platelet glycoprotein Ib beta chain, UniProt P13224), 2 copies
- GP9 (Platelet glycoprotein IX, UniProt P14770), 2 copies
- FLNA (Filamin-A, UniProt P21333), 2 copies
- GP5 (Platelet glycoprotein V, UniProt P40197), 1 copy

Ligands: von Willebrand factor (P04275)
PDB structures: 2bp3, 4mgx
Evidence: biological system reconstruction evidence based on inference from background scientific knowledge used in manual assertion (ECO:0005547)
References: PMID 16293600

Complex: Glycoprotein Ib-IX-V-Filamin-A complex
Complex Portal accession: CPX-117
Also called: GPIb–filamin A complex; Glycocalicin-Filamin-A complex; Platelet glycoprotein Ib-alpha-Actin-binding protein 280 complex; Glycocalicin-Actin-binding protein 280 complex

The cytoplasmic domain of GPIBA of the GPIb-IX-V complex (CPX-114) binds to actin filaments through Filamin A. This may serve to anchor the complex and help it to withstand high shear stress and also enable communication with the actin cytoskeleton. The complex plays an important role in mediating the initial tethering and rolling of circulating platelets to a damaged blood vessel wall, for maintaining normal platelet integrity and shape and regulating platelet activation.

Gene Ontology: blood coagulation, intrinsic pathway (GO:0007597); megakaryocyte development (GO:0035855); release of sequestered calcium ion into cytosol (GO:0051209); transmembrane signaling receptor activity (GO:0004888); positive regulation of platelet activation (GO:0010572); glycoprotein Ib-IX-V complex (GO:1990779)